pranlukast
Cavia porcellus, Comparative Toxicogenomics Database, MeSH C047681

Interactions in context:
- pranlukast binds to and results in decreased activity of CYSLTR1 protein (PMID 10509933, 9580604)
